MIR548F2 (Homo sapiens): relations recorded in Comparative Toxicogenomics Database

MIR548F2 is affected by chromium(6+) [PMID 35101437].